snRNP Sm core complex (snRNP Sm core complex [nucleoplasm])
Signalling relations curated in SPIKE. Organism: Homo sapiens.
Generated from Reactome snRNP_Sm_core_complex__nucleoplasm_1

- Complex with members: SNRPD3, SNRPG, SNRPD1, SNRPE, SNRPB, SNRPF, SNRPD2
- Member of: U1 snRNP (complex); U6 snRNP (complex); U2 snRNP (complex); U4 ATAC:U5:U6 ATAC Complex (complex); U12 snRNP (complex); ATAC A Complex (complex); U5 snRNP (complex)